EC 2.4.2.4: thymidine phosphorylase (BRENDA) (part 5 of 13)
Reaction: thymidine + phosphate = thymine + 2-deoxy-alpha-D-ribose 1-phosphate
IC50 in Homo sapiens: 0.000035 mM for 5-chloro-6-[1-(2-iminopyrrolidinyl)methyl]uracil [Bronckaers 2009b]; 0.0017 mM for [8-(2,4-dioxo-2,3,4,6-tetrahydro-1H-pyrrolo[3,4-d]pyrimidin-1-yl)octyl]phosphonic acid (enzyme purified from placenta, pH not specified in the publication, temperature not specified in the publication) [Marak 2011]; 0.0073 mM for [8-(2,4-dioxo-2,3,4,7-tetrahydro-1H-pyrrolo[2,3-d]pyrimidin-1-yl)octyl]phosphonic acid (recombinant enzyme, pH not specified in the publication, temperature not specified in the publication) [Marak 2011]; 0.0151 mM for [8-(2,4-dioxo-2,3,4,7-tetrahydro-1H-pyrrolo[2,3-d]pyrimidin-1-yl)octyl]phosphonic acid (enzyme purified from placenta, pH not specified in the publication, temperature not specified in the publication) [Marak 2011]; 0.027 mM for [8-(2,4-dioxo-2,3,4,6-tetrahydro-1H-pyrrolo[3,4-d]pyrimidin-1-yl)octyl]phosphonic acid (recombinant enzyme, pH not specified in the publication, temperature not specified in the publication) [Marak 2011]; 0.01309 mM for 2-(4-bromo-3-methylphenyl)-5-sulfanylidene-5,6-dihydro[1,2,4]triazolo[1,5-a][1,3,5]triazin-7(4H)-one (pH and temperature not specified in the publication) [Bera 2013]; 0.02206 mM for 2-(4-bromophenyl)-5-sulfanylidene-5,6-dihydro[1,2,4]triazolo[1,5-a][1,3,5]triazin-7(4H)-one (pH and temperature not specified in the publication) [Bera 2013]; 0.02453 mM for 2-(pyridin-2-yl)-5-sulfanylidene-5,6-dihydro[1,2,4]triazolo[1,5-a][1,3,5]triazin-7(4H)-one (pH and temperature not specified in the publication) [Bera 2013]; 0.03095 mM for 5-sulfanylidene-2-(thiophen-2-yl)-5,6-dihydro[1,2,4]triazolo[1,5-a][1,3,5]triazin-7(4H)-one (pH and temperature not specified in the publication) [Bera 2013]; 0.03154 mM for 2-(furan-2-yl)-5-sulfanylidene-5,6-dihydro[1,2,4]triazolo[1,5-a][1,3,5]triazin-7(4H)-one (pH and temperature not specified in the publication) [Bera 2013]; 0.03158 mM for 2-(4-methylphenyl)-5-sulfanylidene-5,6-dihydro[1,2,4]triazolo[1,5-a][1,3,5]triazin-7(4H)-one (pH and temperature not specified in the publication) [Bera 2013]; 0.03178 mM for 2-(3-bromophenyl)-5-sulfanylidene-5,6-dihydro[1,2,4]triazolo[1,5-a][1,3,5]triazin-7(4H)-one (pH and temperature not specified in the publication) [Bera 2013]; 0.03442 mM for 2-(3-methylphenyl)-5-sulfanylidene-5,6-dihydro[1,2,4]triazolo[1,5-a][1,3,5]triazin-7(4H)-one (pH and temperature not specified in the publication) [Bera 2013]; 0.03956 mM for 2-phenyl-5-sulfanylidene-5,6-dihydro[1,2,4]triazolo[1,5-a][1,3,5]triazin-7(4H)-one (pH and temperature not specified in the publication) [Bera 2013, Bera 2016]
IC50 in Homo sapiens: 0.04263 mM for 7-deazaxanthine (pH and temperature not specified in the publication) [Bera 2013]; 0.04332 mM for 2-benzyl-5-sulfanylidene-5,6-dihydro[1,2,4]triazolo[1,5-a][1,3,5]triazin-7(4H)-one (pH and temperature not specified in the publication) [Bera 2013]; 0.05167 mM for 2-(methylsulfanyl)-5-sulfanylidene-5,6-dihydro[1,2,4]triazolo[1,5-a][1,3,5]triazin-7(4H)-one (pH and temperature not specified in the publication) [Bera 2013]; 0.05538 mM for 2-(benzylsulfanyl)-5-sulfanylidene-5,6-dihydro[1,2,4]triazolo[1,5-a][1,3,5]triazin-7(4H)-one (pH and temperature not specified in the publication) [Bera 2013]; 0.05813 mM for 5-sulfanylidene-5,6-dihydro[1,2,4]triazolo[1,5-a][1,3,5]triazin-7(4H)-one (pH and temperature not specified in the publication) [Bera 2013]; 0.05925 mM for 2-[(3-phenylpropyl)sulfanyl]-5-sulfanylidene-5,6-dihydro[1,2,4]triazolo[1,5-a][1,3,5]triazin-7(4H)-one (pH and temperature not specified in the publication) [Bera 2013]; 0.05988 mM for 2-[(2-phenylethyl)sulfanyl]-5-sulfanylidene-5,6-dihydro[1,2,4]triazolo[1,5-a][1,3,5]triazin-7(4H)-one (pH and temperature not specified in the publication) [Bera 2013]; 0.1 mM for 2-(methylsulfanyl)[1,2,4]triazolo[1,5-a][1,3,5]triazine-5,7(4H,6H)-dione (IC50 above 0.1 mM, pH and temperature not specified in the publication) [Bera 2013]; 0.1 mM for 2-phenyl[1,2,4]triazolo[1,5-a][1,3,5]triazine-5,7(4H,6H)-dione (IC50 above 0.1 mM, pH and temperature not specified in the publication) [Bera 2013]; 0.1 mM for 2-(methylsulfanyl)-7-sulfanylidene-6,7-dihydro[1,2,4]triazolo[1,5-a][1,3,5]triazin-5(4H)-one (IC50 above 0.1 mM, pH and temperature not specified in the publication) [Bera 2013]; 0.1 mM for 2-phenyl-7-sulfanylidene-6,7-dihydro[1,2,4]triazolo[1,5-a][1,3,5]triazin-5(4H)-one (IC50 above 0.1 mM, pH and temperature not specified in the publication) [Bera 2013]; 0.1 mM for 2,7-bis(methylsulfanyl)[1,2,4]triazolo[1,5-a][1,3,5]triazin-5(4H)-one (IC50 above 0.1 mM, pH and temperature not specified in the publication) [Bera 2013]; 0.1 mM for 7-(methylsulfanyl)-2-phenyl[1,2,4]triazolo[1,5-a][1,3,5]triazin-5(4H)-one (IC50 above 0.1 mM, pH and temperature not specified in the publication) [Bera 2013]; 0.0228 mM for 5-(4-chlorophenyl)-3-((dicyclohexylamino)methyl)-1,3,4-oxadiazole-2(3H)-thione (pH 7.4, 25°C) [Bajaj 2018]; 0.0237 mM for 5-(4-chlorophenyl)-3-(((4-hydroxyphenyl)amino)methyl)-1,3,4-oxadiazole-2(3H)-thione (pH 7.4, 25°C) [Bajaj 2018]; 0.0256 mM for N-((5-(4-chlorophenyl)-2-thioxo-1,3,4-oxadiazole-3(2H)-yl)methyl)3(trifluoromethyl) benzamide (pH 7.4, 25°C) [Bajaj 2018]
IC50 in Homo sapiens: 0.0297 mM for 5-(4-chlorophenyl)-3-((2-methyl-1H-imidazol-1-yl)methyl)-1,3,4-oxadiazole-2(3H)-thione (pH 7.4, 25°C) [Bajaj 2018]; 0.0303 mM for 3-((benzylamino)methyl)-5-(4-chlorophenyl)-1,3,4-oxadiazole-2(3H)-thione (pH 7.4, 25°C) [Bajaj 2018]; 0.0384 mM for 5-(4-chlorophenyl)-3-(((2-nitrophenyl)amino)methyl)-1,3,4-oxadiazole-2(3H)-thione (pH 7.4, 25°C) [Bajaj 2018]; 0.03868 mM for 7-deazaxanthine (pH 7.4, 25°C) [Bajaj 2018, Zaman 2019b]; 0.0446 mM for 3-(((4-chlorophenyl)amino)methyl)-5-(2-iodophenyl)-1,3,4-oxadiazole-2(3H)-thione (pH 7.4, 25°C) [Bajaj 2018]; 0.0464 mM for 5-(2-chlorophenyl)-3-((thiazol-2-ylamino)methyl)-1,3,4-oxadiazole-2(3H)-thione (pH 7.4, 25°C) [Bajaj 2018]; 0.0506 mM for 5-(4-chlorophenyl)-3-((cyclohexylamino)methyl)-1,3,4-oxadiazole-2(3H)-thione (pH 7.4, 25°C) [Bajaj 2018]; 0.0547 mM for 3-((5-(4-chlorophenyl)-2-thioxo-1,3,4-oxadiazol-3(2H)-yl)methyl)thiazolidine-2,4-dione (pH 7.4, 25°C) [Bajaj 2018]; 0.0582 mM for 5-(4-chlorophenyl)-3-((4-(2-methoxyphenyl)piperazin-1-yl)methyl)-1,3,4-oxadiazole-2(3H)-thione (pH 7.4, 25°C) [Bajaj 2018]; 0.0693 mM for 5-(4-chlorophenyl)-3-(((3,3-diphenylpropyl)amino)methyl)-1,3,4-oxadiazole-2(3H)-thione (pH 7.4, 25°C) [Bajaj 2018]; 0.0832 mM for 5-(4-chlorophenyl)-3-((4-cyclohexylpiperazin-1-yl)methyl)-1,3,4-oxadiazole-2(3H)-thione (pH 7.4, 25°C) [Bajaj 2018]; 0.0872 mM for 5-(2-chlorophenyl)-3-(((4-chlorophenyl)amino)(phenyl)methyl)-1,3,4-oxadiazole-2(3H)-thione (pH 7.4, 25°C) [Bajaj 2018]; 0.1171 mM for 5-(4-chlorophenyl)-3-((naphthalen-1-ylamino)methyl)-1,3,4-oxadiazole-2(3H)-thione (pH 7.4, 25°C) [Bajaj 2018]; 0.1505 mM for 5-(4-chlorophenyl)-3-((thiazol-2-ylamino)methyl)-1,3,4-oxadiazole-2(3H)-thione (pH 7.4, 25°C) [Bajaj 2018]; 0.1833 mM for 3-((4-benzylpiperazin-1-yl)methyl)-5-(4-chlorophenyl)-1,3,4-oxadiazole-2(3H)-thione (pH 7.4, 25°C) [Bajaj 2018]; 0.00004 mM for 8-[4-(pentafluoro-lambda6-sulfanyl)phenyl]-2-sulfanylidene-2,3-dihydropyrazolo[1,5-a][1,3,5]triazin-4(1H)-one (pH and temperature not specified in the publication) [Bera 2016]; 0.00036 mM for 5-chloro-6-[([4-oxo-8-[4-(pentafluoro-lambda6-sulfanyl)phenyl]-1,2,3,4-tetrahydropyrazolo[1,5-a][1,3,5]triazin-2-yl]sulfanyl)methyl]pyrimidine-2,4(1H,3H)-dione (pH and temperature not specified in the publication) [Bera 2016]; 0.0015 mM for 7-(4-tert-butylphenyl)-2-[[(5-chloro-2-methylidene-6-oxo-1,2,3,6-tetrahydropyrimidin-4-yl)methyl]sulfanyl]-2,3-dihydropyrazolo[1,5-a][1,3,5]triazin-4(1H)-one (pH and temperature not specified in the publication) [Bera 2016]
IC50 in Homo sapiens: 0.0032 mM for 5-[(E)-[2-(quinoxalin-2-yl)hydrazinylidene]methyl]benzene-1,2,4-triol (pH and temperature not specified in the publication) [Bera 2016]; 0.00382 mM for N-(4-oxo-2-sulfanylidene-8-[[4-(trifluoromethyl)phenyl]methyl]-1,2,3,4-tetrahydropyrazolo[1,5-a][1,3,5]triazin-7-yl)thiourea (pH and temperature not specified in the publication) [Bera 2016]; 0.0066 mM for 7-(4-tert-butylphenyl)-2-sulfanylidene-2,3-dihydropyrazolo[1,5-a][1,3,5]triazin-4(1H)-one (pH and temperature not specified in the publication) [Bera 2016]; 0.0097 mM for 7-(4-tert-butylphenyl)-2-[[(5-chloro-2-methylidene-6-oxo-1,2,3,6-tetrahydropyrimidin-4-yl)methyl]sulfanyl]-2,3-dihydropyrazolo[1,5-a][1,3,5]triazin-4(1H)-one (pH and temperature not specified in the publication) [Bera 2016]; 0.01084 mM for 2-(3,4-dichlorophenyl)-5-sulfanylidene-5,6-dihydro[1,2,4]triazolo[1,5-a][1,3,5]triazin-7(4H)-one (pH and temperature not specified in the publication) [Bera 2016]; 0.013 mM for 2-benzyl-5-sulfanylidene-5,6-dihydro[1,2,4]triazolo[1,5-a][1,3,5]triazin-7(4H)-one (pH and temperature not specified in the publication) [Bera 2016]; 0.013 mM for 2-[(3,4-dichlorophenyl)methyl]-5-sulfanylidene-5,6-dihydro[1,2,4]triazolo[1,5-a][1,3,5]triazin-7(4H)-one (pH and temperature not specified in the publication) [Bera 2016]; 0.013 mM for 2-[[(5-chloro-2-methylidene-6-oxo-1,2,3,6-tetrahydropyrimidin-4-yl)methyl]sulfanyl]-7-phenyl-2,3-dihydropyrazolo[1,5-a][1,3,5]triazin-4(1H)-one (pH and temperature not specified in the publication) [Bera 2016]; 0.0144 mM for 3-[(2-methoxy-6-nitroanilino)methyl]-5-(4-methylphenyl)-1,3,4-oxadiazole-2(3H)-thione (pH and temperature not specified in the publication) [Bera 2016]; 0.017 mM for 6-amino-5-bromouracil (pH and temperature not specified in the publication) [Bera 2016]; 0.01977 mM for 3-[(E)-[(3-methoxy-4-methylphenyl)imino]methyl]-4H-1-benzopyran-4-one (pH and temperature not specified in the publication) [Bera 2016]; 0.022 mM for 4-[(Z)-[(3-hydroxynaphthalen-2-yl)methylidene]amino]-1,5-dimethyl-2-phenylpyrazolidin-3-one (pH and temperature not specified in the publication) [Bera 2016]; 0.0263 mM for 8-phenyl-2-sulfanylidene-2,3-dihydropyrazolo[1,5-a][1,3,5]triazin-4(1H)-one (pH and temperature not specified in the publication) [Bera 2016]; 0.02992 mM for N-(8-benzyl-4-oxo-2-sulfanylidene-1,2,3,4-tetrahydropyrazolo[1,5-a][1,3,5]triazin-7-yl)thiourea (pH and temperature not specified in the publication) [Bera 2016]; 0.035 mM for TPI (pH and temperature not specified in the publication) [Bera 2016]
IC50 in Homo sapiens: 0.03637 mM for 2-(diphenylmethyl)-5-sulfanylidene-5,6-dihydro[1,2,4]triazolo[1,5-a][1,3,5]triazin-7(4H)-one (pH and temperature not specified in the publication) [Bera 2016]; 0.037 mM for 3,3'-(1,3,4-oxadiazole-2,5-diyl)dipyridine (pH and temperature not specified in the publication) [Bera 2016]; 0.03824 mM for 5-(4-hydroxyphenyl)-1,3,4-oxadiazole-2(3H)-thione (pH and temperature not specified in the publication) [Bera 2016]; 0.04 mM for 7-deazaxanthine (pH and temperature not specified in the publication) [Bera 2016]; 0.04 mM for 3-[2,4,5-trioxo-3-(2-phenylethyl)imidazolidin-1-yl]propanamide (pH and temperature not specified in the publication) [Bera 2016]; 0.04029 mM for 3-[(E)-[(2,4-dichlorophenyl)imino]methyl]-4H-1-benzopyran-4-one (pH and temperature not specified in the publication) [Bera 2016]; 0.04061 mM for 3-[(3,4-dimethylanilino)methyl]-5-phenyl-1,3,4-oxadiazole-2(3H)-thione (pH and temperature not specified in the publication) [Bera 2016]; 0.0429 mM for 2-(3,4-dihydroxyphenyl)quinazolin-4(3H)-one (pH and temperature not specified in the publication) [Bera 2016]; 0.044 mM for (2R,3R,4S,5R)-9-(3,4-dihydroxy-5-trityloxymethyl-tetrahydrofuran-2-yl)-1,9-dihydropurin-6-one (pH and temperature not specified in the publication) [Bera 2016]; 0.0462 mM for 2-phenylquinazolin-4(3H)-one (pH and temperature not specified in the publication) [Bera 2016]; 0.0462 mM for 7-phenyl-2-sulfanylidene-2,3-dihydropyrazolo[1,5-a][1,3,5]triazin-4(1H)-one (pH and temperature not specified in the publication) [Bera 2016]; 0.05 mM for 5-phenyl-1,3,4-oxadiazole-2(3H)-thione (pH and temperature not specified in the publication) [Bera 2016]; 0.061 mM for 3-[(2-methylphenyl)methyl]-1H-2-benzopyran-1-one (pH and temperature not specified in the publication) [Bera 2016]; 0.06545 mM for symplocomoside (pH and temperature not specified in the publication) [Bera 2016]; 0.07 mM for 6-aminothymine (pH and temperature not specified in the publication) [Bera 2016]; 0.085 mM for [2,4,5-trioxo-3-(2-phenylethyl)imidazolidin-1-yl]acetic acid (pH and temperature not specified in the publication) [Bera 2016]; 0.088 mM for 3-[3-[(2-methylphenyl)methyl]-2,4,5-trioxoimidazolidin-1-yl]propanamide (pH and temperature not specified in the publication) [Bera 2016]; 0.09505 mM for 5-(methylsulfanyl)-2-phenyl-5,6-dihydro[1,2,4]triazolo[1,5-a][1,3,5]triazin-7(4H)-one (pH and temperature not specified in the publication) [Bera 2016]; 0.103 mM for 1-(2-phenylethyl)imidazolidine-2,4,5-trione (pH and temperature not specified in the publication) [Bera 2016]
IC50 in Homo sapiens: 0.106 mM for 3-(3-benzyl-2,4,5-trioxoimidazolidin-1-yl)propanamide (pH and temperature not specified in the publication) [Bera 2016]; 0.1112 mM for 5-(benzylsulfanyl)-2-phenyl-5,6-dihydro[1,2,4]triazolo[1,5-a][1,3,5]triazin-7(4H)-one (pH and temperature not specified in the publication) [Bera 2016]; 0.115 mM for 1-benzylimidazolidine-2,4,5-trione (pH and temperature not specified in the publication) [Bera 2016]; 0.128 mM for 1-[(2-methylphenyl)methyl]imidazolidine-2,4,5-trione (pH and temperature not specified in the publication) [Bera 2016]; 0.22567 mM for symponoside (pH and temperature not specified in the publication) [Bera 2016]; 0.236 mM for [3-[(2-methylphenyl)methyl]-2,4,5-trioxoimidazolidin-1-yl]acetic acid (pH and temperature not specified in the publication) [Bera 2016]; 0.264 mM for (3-benzyl-2,4,5-trioxoimidazolidin-1-yl)acetic acid (pH and temperature not specified in the publication) [Bera 2016]; 0.303 mM for ethyl [3-[(2-methylphenyl)methyl]-2,4,5-trioxoimidazolidin-1-yl]acetate (pH and temperature not specified in the publication) [Bera 2016]; 0.342 mM for ethyl (3-benzyl-2,4,5-trioxoimidazolidin-1-yl)acetate (pH and temperature not specified in the publication) [Bera 2016]; 0.357 mM for ethyl [2,4,5-trioxo-3-(2-phenylethyl)imidazolidin-1-yl]acetate (pH and temperature not specified in the publication) [Bera 2016]; 0.00003 mM for TPI (pH 8.4, 30°C) [Zhao 2018]; 0.00012 mM for (Z)-1-((3,4-dichlorophenyl)(hydroxyimino)methyl)-6-methylpyrimidine-2,4(1H,3H)-dione (pH 8.4, 30°C) [Zhao 2018]; 0.0014 mM for (Z)-1-((4-chlorophenyl)(hydroxyimino)methyl)-6-methylpyrimidine-2,4(1H,3H)-dione (pH 8.4, 30°C) [Zhao 2018]; 0.0027 mM for (Z)-1-((4-bromophenyl)(hydroxyimino)methyl)-6-methylpyrimidine-2,4(1H,3H)-dione (pH 8.4, 30°C) [Zhao 2018]; 0.0034 mM for (Z)-1-((4-ethylphenyl)(hydroxyimino)methyl)-6-methylpyrimidine-2,4(1H,3H)-dione (pH 8.4, 30°C) [Zhao 2018]; 0.0072 mM for (Z)-1-((hydroxyimino)(p-tolyl)methyl)-6-methylpyrimidine-2,4(1H,3H)-dione (pH 8.4, 30°C) [Zhao 2018]; 0.0107 mM for (E)-1-((4-ethylphenyl)(hydroxyimino)methyl)-5-iodopyrimidine-2,4(1H,3H)-dione (pH 8.4, 30°C) [Zhao 2018]; 0.0156 mM for (E)-1-((4-chlorophenyl)(hydroxyimino)methyl)-5-iodopyrimidine-2,4(1H,3H)-dione (pH 8.4, 30°C) [Zhao 2018]; 0.0159 mM for (Z)-1-((hydroxyimino)(m-tolyl)methyl)-6-methylpyrimidine-2,4(1H,3H)-dione (pH 8.4, 30°C) [Zhao 2018]; 0.0165 mM for (Z)-1-((hydroxyimino)(4-methoxyphenyl)methyl)-6-methylpyrimidine-2,4(1H,3H)-dione (pH 8.4, 30°C) [Zhao 2018]
IC50 in Homo sapiens: 0.0214 mM for (Z)-1-((hydroxyimino)(phenyl)methyl)-6-methylpyrimidine-2,4(1H,3H)-dione (pH 8.4, 30°C) [Zhao 2018]; 0.0225 mM for (E)-1-((hydroxyimino)(p-tolyl)methyl)-5-iodopyrimidine-2,4(1H,3H)-dione (pH 8.4, 30°C) [Zhao 2018]; 0.0251 mM for (Z)-1-((hydroxyimino)(3-methoxyphenyl)methyl)-6-methylpyrimidine-2,4(1H,3H)-dione (pH 8.4, 30°C) [Zhao 2018]; 0.0252 mM for (E)-1-((hydroxyimino)(4-methoxyphenyl)methyl)-5-iodopyrimidine-2,4(1H,3H)-dione (pH 8.4, 30°C) [Zhao 2018]; 0.0334 mM for (E)-1-((hydroxyimino)(3-methoxyphenyl)methyl)-5-iodopyrimidine-2,4(1H,3H)-dione (pH 8.4, 30°C) [Zhao 2018]; 0.0373 mM for (E)-1-((hydroxyimino)(phenyl)methyl)-5-iodopyrimidine-2,4(1H,3H)-dione (pH 8.4, 30°C) [Zhao 2018]; 0.0399 mM for (Z)-1-((hydroxyimino)(thiophen-2-yl)methyl)-6-methylpyrimidine-2,4(1H,3H)-dione (pH 8.4, 30°C) [Zhao 2018]; 0.0403 mM for 7-deazaxanthine (pH 8.4, 30°C) [Zhao 2018]; 0.0412 mM for (Z)-1-((3-fluorophenyl)(hydroxyimino)methyl)-6-methylpyrimidine-2,4(1H,3H)-dione (pH 8.4, 30°C) [Zhao 2018]; 0.0413 mM for (E)-1-((4-fluorophenyl)(hydroxyimino)methyl)-5-iodopyrimidine-2,4(1H,3H)-dione (pH 8.4, 30°C) [Zhao 2018]; 0.0441 mM for (Z)-1-((4-fluorophenyl)(hydroxyimino)methyl)-6-methylpyrimidine-2,4(1H,3H)-dione (pH 8.4, 30°C) [Zhao 2018]; 0.0493 mM for (Z)-1-((2-fluorophenyl)(hydroxyimino)methyl)-6-methylpyrimidine-2,4(1H,3H)-dione (pH 8.4, 30°C) [Zhao 2018]; 0.0537 mM for (E)-1-((2-fluorophenyl)(hydroxyimino)methyl)-5-iodopyrimidine-2,4(1H,3H)-dione (pH 8.4, 30°C) [Zhao 2018]; 0.0856 mM for 1-((methoxyimino)(phenyl)methyl)-6-methylpyrimidine-2,4(1H,3H)-dione (pH 8.4, 30°C) [Zhao 2018]; 0.0924 mM for 1-benzoyl-6-methylpyrimidine-2,4(1H,3H)-dione (pH 8.4, 30°C) [Zhao 2018]; 0.000035 mM for 5-chloro-6-[1-(2-iminopyrrolidinyl)methyl] uracil hydrochloride (pH and temperature not specified in the publication) [de Moura Sperotto 2019]; 0.00012 mM for 6-(((1,3-dihydroxypropan-2-yl)amino)methyl)-5-iodopyrimidine-2,4(1H,3H)-dione (pH and temperature not specified in the publication) [de Moura Sperotto 2019]; 0.001 mM for 5-chloro-6-[[(1,3-dihydroxypropan-2-yl)amino]methyl]pyrimidine-2,4(1H,3H)-dione (pH and temperature not specified in the publication) [de Moura Sperotto 2019]; 0.0056 mM for 5-bromo-6-[[(1,3-dihydroxypropan-2-yl)amino]methyl]pyrimidine-2,4(1H,3H)-dione (pH and temperature not specified in the publication) [de Moura Sperotto 2019]; 0.0084 mM for 6-[(dimethylamino)methyl]-5-iodopyrimidine-2,4(1H,3H)-dione (pH and temperature not specified in the publication) [de Moura Sperotto 2019]
IC50 in Homo sapiens: 0.012 mM for 6-[[(2-hydroxyethyl)amino]methyl]-5-iodopyrimidine-2,4(1H,3H)-dione (pH and temperature not specified in the publication) [de Moura Sperotto 2019]; 0.017 mM for 6-amino-5-bromopyrimidine-2,4(1H,3H)-dione (pH and temperature not specified in the publication) [de Moura Sperotto 2019]; 0.024 mM for 5-bromo-6-[[(2-hydroxyethyl)amino]methyl]pyrimidine-2,4(1H,3H)-dione (pH and temperature not specified in the publication) [de Moura Sperotto 2019]; 0.028 mM for 6-[(dipentylamino)methyl]-5-iodopyrimidine-2,4(1H,3H)-dione (pH and temperature not specified in the publication) [de Moura Sperotto 2019]; 0.034 mM for 5-iodo-6-[[(piperidin-1-yl)amino]methyl]pyrimidine-2,4(1H,3H)-dione (pH and temperature not specified in the publication) [de Moura Sperotto 2019]; 0.036 mM for 6-[[(2,3-dihydroxypropyl)(methyl)amino]methyl]-5-iodopyrimidine-2,4(1H,3H)-dione (pH and temperature not specified in the publication) [de Moura Sperotto 2019]; 0.039 mM for 5-chloro-6-[[(2-hydroxyethyl)amino]methyl]pyrimidine-2,4(1H,3H)-dione (pH and temperature not specified in the publication) [de Moura Sperotto 2019]; 0.04 mM for 1H-pyrrolo[2,3-d]pyrimidine-2,4(3H,7H)-dione (pH and temperature not specified in the publication) [de Moura Sperotto 2019]; 0.04 mM for 5-bromo-6-[[(2,3-dihydroxypropyl)amino]methyl]pyrimidine-2,4(1H,3H)-dione (pH and temperature not specified in the publication) [de Moura Sperotto 2019]; 0.087 mM for 6-[[bis(2-ethoxyethyl)amino]methyl]-5-iodopyrimidine-2,4(1H,3H)-dione (pH and temperature not specified in the publication) [de Moura Sperotto 2019]; 0.1 mM for 5-bromo-6-[[(2,3-dihydroxypropyl)amino]methyl]pyrimidine-2,4(1H,3H)-dione (above, pH and temperature not specified in the publication) [de Moura Sperotto 2019]; 0.1 mM for 6-[(dipropylamino)methyl]-5-iodopyrimidine-2,4(1H,3H)-dione (above, pH and temperature not specified in the publication) [de Moura Sperotto 2019]; 0.0011 mM for 4-(5-(isoquinolin-3-yl)-1,3,4-oxadiazol-2-yl)-N'-(2,3,4-trihydroxybenzylidene)benzohydrazide (pH 7.4, 25°C) [Zaman 2019b]; 0.0011 mM for N'-(3-aminobenzylidene)-4-(5-(isoquinolin-3-yl)-1,3,4-oxadiazol-2-yl)benzohydrazide (pH 7.4, 25°C) [Zaman 2019b]; 0.0024 mM for N'-(3,5-dichloro-2-hydroxybenzylidene)-4-(5-(isoquinolin-3-yl)-1,3,4-oxadiazol-2-yl)benzohydrazide (pH 7.4, 25°C) [Zaman 2019b]; 0.0033 mM for N'-(2,4-dichlorobenzylidene)-4-(5-(isoquinolin-3-yl)-1,3,4-oxadiazol-2-yl)benzohydrazide (pH 7.4, 25°C) [Zaman 2019b]; 0.0046 mM for N'-(3-hydroxy-4-methoxybenzylidene)-4-(5-(isoquinolin-3-yl)-1,3,4-oxadiazol-2-yl)benzohydrazide (pH 7.4, 25°C) [Zaman 2019b]
IC50 in Homo sapiens: 0.0053 mM for N'-(4-hydroxy-3,5-dimethoxybenzylidene)-4-(5-(isoquinolin-3-yl)-1,3,4-oxadiazol-2-yl)benzohydrazide (pH 7.4, 25°C) [Zaman 2019b]; 0.006 mM for N'-(4-hydroxy-3-methoxybenzylidene)-4-(5-(isoquinolin-3-yl)-1,3,4-oxadiazol-2-yl)benzohydrazide (pH 7.4, 25°C) [Zaman 2019b]; 0.0063 mM for 4-(5-(isoquinolin-3-yl)-1,3,4-oxadiazol-2-yl)-N'-(2-nitrobenzylidene)benzohydrazide (pH 7.4, 25°C) [Zaman 2019b]; 0.0073 mM for N'-(2-hydroxy-3-methoxybenzylidene)-4-(5-(isoquinolin-3-yl)-1,3,4-oxadiazol-2-yl)benzohydrazide (pH 7.4, 25°C) [Zaman 2019b]; 0.0146 mM for 4-(5-(isoquinolin-3-yl)-1,3,4-oxadiazol-2-yl)-N'-(1-(4-nitrophenyl)ethylidene)benzohydrazide (pH 7.4, 25°C) [Zaman 2019b]; 0.0164 mM for N'-(4-chlorobenzylidene)-4-(5-(isoquinolin-3-yl)-1,3,4-oxadiazol-2-yl)benzohydrazide (pH 7.4, 25°C) [Zaman 2019b]; 0.0185 mM for N'-(2-cyanobenzylidene)-4-(5-(isoquinolin-3-yl)-1,3,4-oxadiazol-2-yl)benzohydrazide (pH 7.4, 25°C) [Zaman 2019b]; 0.0188 mM for N'-(4-(dimethylamino)benzylidene)-4-(5-(isoquinolin-3-yl)-1,3,4-oxadiazol-2-yl)benzohydrazide (pH 7.4, 25°C) [Zaman 2019b]; 0.0221 mM for N'-(4-cyanobenzylidene)-4-(5-(isoquinolin-3-yl)-1,3,4-oxadiazol-2-yl)benzohydrazide (pH 7.4, 25°C) [Zaman 2019b]; 0.0274 mM for N'-(3-cyanobenzylidene)-4-(5-(isoquinolin-3-yl)-1,3,4-oxadiazol-2-yl)benzohydrazide (pH 7.4, 25°C) [Zaman 2019b]; 0.0283 mM for 4-(5-(isoquinolin-3-yl)-1,3,4-oxadiazol-2-yl)-N'-(4-(phenoxymethyl)benzylidene)benzohydrazide (pH 7.4, 25°C) [Zaman 2019b]; 0.0367 mM for N'-(5-bromo-2-methoxybenzylidene)-4-(5-(isoquinolin-3-yl)-1,3,4-oxadiazol-2-yl)benzohydrazide (pH 7.4, 25°C) [Zaman 2019b]; 0.0394 mM for N'-(anthracen-9-ylmethylene)-4-(5-(isoquinolin-3-yl)-1,3,4-oxadiazol-2-yl)benzohydrazide (pH 7.4, 25°C) [Zaman 2019b]; 0.0473 mM for 4-(5-(isoquinolin-3-yl)-1,3,4-oxadiazol-2-yl)-N'-(3,4,5-trimethoxybenzylidene)benzohydrazide (pH 7.4, 25°C) [Zaman 2019b]; 0.0546 mM for 4-(5-(isoquinolin-3-yl)-1,3,4-oxadiazol-2-yl)-N'-(2,3,4-trimethoxybenzylidene)benzohydrazide (pH 7.4, 25°C) [Zaman 2019b]; 0.02403 mM for 2-(2-chlorophenyl)-5-(2-methoxyphenyl)-1,3,4-oxadiazole (at pH 7.4 and 25°C) [Bajaj 2021]; 0.02527 mM for 2-(2-chlorophenyl)-5-(2-fluorophenyl)-1,3,4-oxadiazole (at pH 7.4 and 25°C) [Bajaj 2021]; 0.02596 mM for 4-(5-(4-chlorophenyl)-1,3,4-oxadiazol-2-yl)aniline (at pH 7.4 and 25°C) [Bajaj 2021]; 0.02628 mM for 4-(5-(2-chlorophenyl)-1,3,4-oxadiazol-2-yl)aniline (at pH 7.4 and 25°C) [Bajaj 2021]; 0.02891 mM for 2-(2-chlorophenyl)-5-(4-chlorophenyl)-1,3,4-oxadiazole (at pH 7.4 and 25°C) [Bajaj 2021]
IC50 in Homo sapiens: 0.03271 mM for 2-(4-chlorophenyl)-5-(2-fluorophenyl)-1,3,4-oxadiazole (at pH 7.4 and 25°C) [Bajaj 2021]; 0.03449 mM for 2-(2-chlorophenyl)-5-(4-nitrophenyl)-1,3,4-oxadiazole (at pH 7.4 and 25°C) [Bajaj 2021]; 0.03648 mM for (E)-2-(2-chlorophenyl)-5-styryl-1,3,4-oxadiazole (at pH 7.4 and 25°C) [Bajaj 2021]; 0.03868 mM for 7-deazaxanthine (at pH 7.4 and 25°C) [Bajaj 2021]; 0.04045 mM for (E)-2-phenyl-5-styryl-1,3,4-oxadiazole (at pH 7.4 and 25°C) [Bajaj 2021]; 0.04434 mM for 2-(4-chlorophenyl)-5-phenyl-1,3,4-oxadiazole (at pH 7.4 and 25°C) [Bajaj 2021]; 0.04801 mM for 2,5-bis(2-chlorophenyl)-1,3,4-oxadiazole (at pH 7.4 and 25°C) [Bajaj 2021]; 0.0495 mM for 2-(2-chlorophenyl)-5-phenyl-1,3,4-oxadiazole (at pH 7.4 and 25°C) [Bajaj 2021]; 0.05047 mM for 2-(4-chlorophenyl)-5-(4-nitrophenyl)-1,3,4-oxadiazole (at pH 7.4 and 25°C) [Bajaj 2021]; 0.05166 mM for 2,5-bis(2-fluorophenyl)-1,3,4-oxadiazole (at pH 7.4 and 25°C) [Bajaj 2021]; 0.05249 mM for 2-(4-chlorophenyl)-5-(2-methoxyphenyl)-1,3,4-oxadiazole (at pH 7.4 and 25°C) [Bajaj 2021]; 0.05281 mM for 2,5-bis(4-chlorophenyl)-1,3,4-oxadiazole (at pH 7.4 and 25°C) [Bajaj 2021]; 0.0529 mM for 2,5-di((E)-styryl)-1,3,4-oxadiazole (at pH 7.4 and 25°C) [Bajaj 2021]; 0.05822 mM for (E)-2-(4-chlorophenyl)-5-styryl-1,3,4-oxadiazole (at pH 7.4 and 25°C) [Bajaj 2021]
KM in Homo sapiens: 0.168 mM for thymidine [Sugata 1986]; 1.72 mM for 5'-deoxy-5-fluorouridine [Sugata 1986]; 13.3 mM for 1-(Tetrahydro-2-furanyl)-5-fluorouracil [Sugata 1986]; 47.6 mM for uridine [Sugata 1986]; 0.11 mM for thymidine [Finnis 1993]; 0.65 mM for thymidine (normal tissue) [Miszczak-Zaborska 1997]; 9.3 mM for thymidine (tumor tissue) [Miszczak-Zaborska 1997]; 0.16 mM for 5-nitro-2'-deoxyuridine (pH 7.4, 25°C) [Reigan 2005]; 0.00064 mM for phosphate (37°C, pH 7.4) [van Kuilenburg 2005]; 0.043 mM for thymidine (37°C, pH 7.4) [van Kuilenburg 2005]; 0.16 mM for 5-nitro-2'-deoxyuridine (in 0.1 M potassium phosphate buffer (pH 7.4), at 25°C) [Reigan 2008]; 0.35 mM for thymidine (ph 5.5, 37°C, recombinant wild-type enzyme) [Mitsiki 2009]; 0.42 mM for thymidine (ph 5.5, 37°C, recombinant mutant K115A) [Mitsiki 2009]; 0.74 mM for thymidine (ph 5.5, 37°C, recombinant mutant I214A) [Mitsiki 2009]; 2.1 mM for thymidine (ph 5.5, 37°C, recombinant mutant Y199F) [Mitsiki 2009]; 3.14 mM for thymidine (ph 5.5, 37°C, recombinant mutant Y199L) [Mitsiki 2009]; 0.414 mM for thymine (pH 7.6, wild-type enzyme) [Bronckaers 2009a]; 9.828 mM for thymine (pH 7.6, mutant D203A) [Bronckaers 2009a]; steady-state kinetics [Birck 2009]; 0.066 mM for thymidine (at pH 7.5 at 37°C) [Deves 2014]; 0.107 mM for phosphate (at pH 7.5 at 37°C) [Deves 2014]; kinetic mechanism and regulation of native human hepatic thymidine phosphorylase (TP), kinetics [Oh 2019]; 0.0058 mM for phosphate (pH 7.5, 37°C) [Oh 2019]; 0.09 mM for 2-deoxy-alpha-D-ribose 1-phosphate (pH 7.5, 37°C) [Oh 2019]; 0.244 mM for thymine (pH 7.5, 37°C) [Oh 2019]; 0.284 mM for thymidine (pH 7.5, 37°C) [Oh 2019]; 0.2 mM for 5'-deoxy-5-fluorouridine (pH 8.0, 37°C) [Oh 2018]; 0.275 mM for uridine (pH 8.0, 37°C) [Oh 2018]; 0.285 mM for thymidine (pH 8.0, 37°C) [Oh 2018]; 0.325 mM for 5-fluoro-2'-deoxyuridine (pH 8.0, 37°C) [Oh 2018]; 0.735 mM for 2'-deoxyuridine (pH 8.0, 37°C) [Oh 2018]; 1.3 mM for 5-fluorouridine (pH 8.0, 37°C) [Oh 2018]
kcat in Homo sapiens: 0.157 s-1 for thymidine [Finnis 1993]; 2.88 s-1 for 5-nitro-2'-deoxyuridine (pH 7.4, 25°C) [Reigan 2005]; 3.5 s-1 for thymidine (ph 5.5, 37°C, recombinant mutant Y199F) [Mitsiki 2009]; 4.4 s-1 for thymidine (ph 5.5, 37°C, recombinant mutant Y199L) [Mitsiki 2009]; 5.2 s-1 for thymidine (ph 5.5, 37°C, recombinant mutant I214A) [Mitsiki 2009]; 6.8 s-1 for thymidine (ph 5.5, 37°C, recombinant mutant K115A) [Mitsiki 2009]; 8.2 s-1 for thymidine (ph 5.5, 37°C, recombinant wild-type enzyme) [Mitsiki 2009]; 7.2 s-1 for thymidine (at pH 7.5 at 37°C) [Deves 2014]
kcat/KM in Homo sapiens: 67 mM-1 s-1 for phosphate (at pH 7.5 at 37°C) [Deves 2014]; 109 mM-1 s-1 for thymidine (at pH 7.5 at 37°C) [Deves 2014]
Specific activity in Homo sapiens: 1100 µmol/min/mg [Zimmerman 1964b]; 10 µmol/min/mg [Desgranges 1981]; 604 µmol/min/mg [Desgranges 1981]; 5.3 µmol/min/mg [Kubilus 1978]; 320 µmol/min/mg [Kubilus 1978]; 0.00527 µmol/min/mg (mean thymidine phosphorylase activity in population) [van Kuilenburg 2005]; 0.00386 µmol/min/mg (in normal uterine cervix tissue) [Kobayashi 2007]; 0.04176 µmol/min/mg (in cancerous uterine cervix tissue) [Kobayashi 2007]; 0.01 µmol/min/mg (mitochondrial neurogastrointestinal encephalomyopathy syndrome patient, leukocytes) [Bakker 2010]; 0.2-0.32 µmol/min/mg (leukocytes of heterozygous individuals in enzyme mutation and mitochondrial neurogastrointestinal encephalomyopathy syndrome) [Bakker 2010]; 0.36-0.8 µmol/min/mg (wild-type activity in leukocytes) [Bakker 2010]; 0.24 µmol/min/mg (crude extract, at pH 7.5 at 37°C) [Deves 2014]; 4.3 µmol/min/mg (after 17.9fold purification, at pH 7.5 at 37°C) [Deves 2014]; 0.114 µmol/min/mg (purified native enzyme, pH 8.0, 37°C, substrate uridine) [Oh 2018]; 1.5 µmol/min/mg (purified native enzyme, pH 8.0, 37°C, substrate 5-fluorouridine or 5'-deoxy-5-fluorouridine) [Oh 2018]; 5.55 µmol/min/mg (purified native enzyme, pH 8.0, 37°C, substrate thymidine) [Oh 2018]; 8.1 µmol/min/mg (purified native enzyme, pH 8.0, 37°C, substrate 5-fluoro-2'-deoxyuridine) [Oh 2018]; 8.91 µmol/min/mg (purified native enzyme, pH 8.0, 37°C, substrate 2'-deoxyuridine) [Oh 2018]; 18480 µmol/min/mg (purified native enzyme, pH 8.0, 37°C) [Oh 2018]

References:
[Sugata 1986] Sugata, S.; Kono, A.; Hara, Y.; Karube, Y.; Matsushima, Y. Partial purification of a thymidine phosphorylase from human gastric cancer (1986), Chem. Pharm. Bull., 34, 1219-1222.
[Zimmerman 1964b] Zimmerman, M. Deoxyribosyl transfer. II. Nucleoside:pyrimidine deoxyribosyltransferase activity of three partially purified thymidine phosphorylases (1964), J. Biol. Chem., 239, 2622-2627.
[Desgranges 1981] Desgranges, C.; Razaka, G.; Rabaud, M.; Bricaud, H. Catabolism of thymidine in human blood platelets: purification and properties of thymidine phosphorylase (1981), Biochim. Biophys. Acta, 654, 211-218.
[Kubilus 1978] Kubilus, J.; Lee, L.D.; Baden, H.P. Purification of thymidine phosphorylase from human amniochorion (1978), Biochim. Biophys. Acta, 527, 221-228.
[Finnis 1993] Finnis, C.; Dodsworth, N.; Pollitt, C.E.; Carr, G.; Sleep, D. Thymidine phosphorylase activity of platelet-derived endothelial cell growth factor is responsible for endothelial cell mitogenicity (1993), Eur. J. Biochem., 212, 201-210.
[Miszczak-Zaborska 1997] Miszczak-Zaborska, E.; Wozniak, K. The activity of thymidine phosphorylase obtained from human uterine leiomyomas and studied in the presence of pyrimidine derivatives (1997), Z. Naturforsch. c, 52, 670-675.
[Reigan 2005] Reigan, P.; Edwards, P.N.; Gbaj, A.; Cole, C.; Barry, S.T.; Page, K.M.; Ashton, S.E.; Luke, R.W.; Douglas, K.T.; Stratford, I.J.; Jaffar, M.; Bryce, R.A.; Freeman, S. Aminoimidazolylmethyluracil analogues as potent inhibitors of thymidine phosphorylase and their bioreductive nitroimidazolyl prodrugs (2005), J. Med. Chem., 48, 392-402.
[van Kuilenburg 2005] van Kuilenburg, A.B.; Zoetekouw, L. Determination of thymidine phosphorylase activity by a non-radiochemical assay using reversed-phase high-performance liquid chromatography (2005), J. Chromatogr. B, 820, 271-275.
[Reigan 2008] Reigan, P.; Gbaj, A.; Stratford, I.J.; Bryce, R.A.; Freeman, S. Xanthine oxidase-activated prodrugs of thymidine phosphorylase inhibitors (2008), Eur. J. Med. Chem., 43, 1248-1260.
[Kobayashi 2007] Kobayashi, Y.; Wada, Y.; Ohara, T.; Okuda, Y.; Suzuki, N.; Hasegawa, K.; Kiguchi, K.; Ishizuka, B. Enzymatic activities of uridine and thymidine phosphorylase in normal and cancerous uterine cervical tissues (2007), Hum. Cell, 20, 107-110.
[Mitsiki 2009] Mitsiki, E.; Papageorgiou, A.C.; Iyer, S.; Thiyagarajan, N.; Prior, S.H.; Sleep, D.; Finnis, C.; Acharya, K.R. Structures of native human thymidine phosphorylase and in complex with 5-iodouracil (2009), Biochem. Biophys. Res. Commun., 386, 666-670.
[Bronckaers 2009a] Bronckaers, A.; Aguado, L.; Negri, A.; Camarasa, M.J.; Balzarini, J.; Perez-Perez, M.J.; Gago, F.; Liekens, S. Identification of aspartic acid-203 in human thymidine phosphorylase as an important residue for both catalysis and non-competitive inhibition by the small molecule crystallization chaperone 5'-O-tritylinosine (KIN59) (2009), Biochem. Pharmacol., 78, 231-240.
[Birck 2009] Birck, M.; Clinch, K.; Gainsford, G.; Schramm, V.; Tyler, P. Syntheses of 5-chlorouracils/thymines with 1-[phosphono(methyl/difluoromethyl)]-1,2-unsaturated-moiety-substituted methyl groups at N(1) and human thymidine phosphorylase inhibitory activity (2009), Helv. Chim. Acta, 92, 823-838.
[Bakker 2010] Bakker, J.A.; Schlesser, P.; Smeets, H.J.; Francois, B.; Bierau, J. Biochemical abnormalities in a patient with thymidine phosphorylase deficiency with fatal outcome (2010), J. Inherit. Metab. Dis., 33, S139-143.
[Bronckaers 2009b] Bronckaers, A.; Gago, F.; Balzarini, J.; Liekens, S. The dual role of thymidine phosphorylase in cancer development and chemotherapy (2009), Med. Res. Rev., 29, 903-953.
[Marak 2011] Marak, D.; Otmar, M.; Votruba, I.; Dracinsky, M.; Krecmerova, M. 8-Aza-7,9-dideazaxanthine acyclic nucleoside phosphonate inhibitors of thymidine phosphorylase (2011), Bioorg. Med. Chem. Lett., 21, 652-654.
[Bera 2013] Bera, H.; Dolzhenko, A.V.; Sun, L.; Dutta Gupta, S.; Chui, W.K. Synthesis and in vitro evaluation of 1,2,4-triazolo[1,5-a][1,3,5]triazine derivatives as thymidine phosphorylase inhibitors (2013), Chem. Biol. Drug Des., 82, 351-360.
[Deves 2014] Deves, C.; Rostirolla, D.C.; Martinelli, L.K.; Bizarro, C.V.; Santos, D.S.; Basso, L.A. The kinetic mechanism of human thymidine phosphorylase - a molecular target for cancer drug development (2014), Mol. Biosyst., 10, 592-604.
[Bajaj 2018] Bajaj, S.; Roy, P.P.; Singh, J. Synthesis, thymidine phosphorylase inhibitory and computational study of novel 1,3,4-oxadiazole-2-thione derivatives as potential anticancer agents (2018), Comput. Biol. Chem., 76, 151-160 .
[Bera 2016] Bera, H.; Chigurupati, S. Recent discovery of non-nucleobase thymidine phosphorylase inhibitors targeting cancer (2016), Eur. J. Med. Chem., 124, 992-1003 .
[Zhao 2018] Zhao, S.; Li, K.; Jin, Y.; Lin, J. Synthesis and biological evaluation of novel 1-(aryl-aldehyde-oxime)uracil derivatives as a new class of thymidine phosphorylase inhibitors (2018), Eur. J. Med. Chem., 144, 41-51 .
[Oh 2019] Oh, T.; El Kouni, M.H. Kinetics mechanism and regulation of native human hepatic thymidine phosphorylase (2019), Int. J. Biochem. Cell Biol., 110, 122-129 .
[de Moura Sperotto 2019] de Moura Sperotto, N.D.; Deves Roth, C.; Rodrigues-Junior, V.S.; Ev Neves, C.; Reisdorfer Paula, F.; da Silva Dadda, A.; Bergo, P.; Freitas de Freitas, T.; Souza Macchi, F.; Moura, S.; Duarte de Souza, A.P.; Campos, M.M.; Valim Bizarro, C.; Santos, D.S.; Basso, L.A.; Machado, P. Design of novel inhibitors of human thymidine phosphorylase synthesis, enzyme inhibition, in vitro toxicity, and impact on human glioblastoma cancer (2019), J. Med. Chem., 62, 1231-1245 .
[Oh 2018] Oh, T.; El Kouni, M.H. Distinct substrate specificity and physicochemical characterization of native human hepatic thymidine phosphorylase (2018), PLoS ONE, 13, e0202826 .
[Zaman 2019b] Zaman, K.; Rahim, F.; Taha, M.; Wadood, A.; Shah, S.A.A.; Ahmed, Q.U.; Zakaria, Z.A. Synthesis of new isoquinoline-base-oxadiazole derivatives as potent inhibitors of thymidine phosphorylase and molecular docking study (2019), Sci. Rep., 9, 16015 .
[Bajaj 2021] Bajaj, S.; Kumar, M.S.; Tinwala, H.; Yc, M. Design, synthesis, modelling studies and biological evaluation of 1,3,4-oxadiazole derivatives as potent anticancer agents targeting thymidine phosphorylase enzyme (2021), Bioorg. Chem., 111, 104873.